Organism: Lactobacillus gasseri (strain ATCC 33323 / DSM 20243 / BCRC 14619 / CIP 102991 / JCM 1131 / KCTC 3163 / NCIMB 11718 / NCTC 13722 / AM63)

Member: Conjugated bile acid hydrolase, gene bsh (LGAS_0054), UniProt A0A805Z5R7, EC 3.5.1.-, 3.5.1.74, 3.5.1.24
  taurocholate + H2O => cholate + taurine [RHEA:47108] PMID:34066735
  taurochenodeoxycholate + H2O => chenodeoxycholate + taurine [RHEA:16309] PMID:34066735
  taurodeoxycholate + H2O => deoxycholate + taurine [RHEA:47556] PMID:34066735
  glycocholate + H2O => cholate + glycine [RHEA:19353] PMID:34066735
  glycodeoxycholate + H2O => deoxycholate + glycine [RHEA:47552] PMID:34066735
  Function: Bile salt hydrolase that catalyzes the deconjugation of glycine- and taurine-linked bile salts, which occurs naturally in the intestines of humans, releasing amino acid residues and deconjugated bile salts (bile acids) (PubMed:34066735). Can hydrolyze the amide bond in the bile salts taurocholate (TCA), taurodeoxycholate (TDCA), taurochenodeoxycholate (TCDCA), glycocholate (GCA) and glycodeoxycholate (GDCA) (PubMed:34066735). Shows highest activity toward the taurine-conjugated bile salts TCA and TCDCA (PubMed:34066735). The activity toward the other three substrates (TDCA, GCA and GDCA) is relatively low (PubMed:34066735). This enzyme likely contributes to bile salt resistance of the strain and may be associated with survival capability of strain JCM1131 within the human intestine by bile detoxification (PubMed:34066735).
  Evidence for the pathway: curator inference (PMID:34066735)

Pathway: bile acid biosynthesis (lipid metabolism) in Lactobacillus gasseri (strain ATCC 33323 / DSM 20243 / BCRC 14619 / CIP 102991 / JCM 1131 / KCTC 3163 / NCIMB 11718 / NCTC 13722 / AM63).
